Diagram showing the mitochondrial electron transport chain (mETC), the effect of HCS genes and inhibitors on ETC components, and the associated tricarboxylic acid (TCA) metabolic pathway in Chlamydomonas
Recurrent evolutionary switches of mitochondrial cytochrome c maturation systems in Archaeplastida. Huang Li, et al. Nat Commun. 2024;15(NA). PMC10879542, F5

Red arrows indicate the involvement of HCS1 and HCS2 in the maturation of cytochrome c (CytC) and cytochrome c1 (subunit of complex III) within the cytochrome oxidase pathway, which can be inhibited by cyanide (NaCN), independent from the SHAM-sensitive alternative oxidase pathway (AOX). Diagram of the TCA cycle with bar graphs showing levels of metabolites in the wild type (WT) and HCS2-27 mutant (HCS2) growing in TAP medium under normal light (NL; blue bars) or low light (LL; orange bars) conditions. Data are presented as mean values +/− SD (n = 3, 6, 4, 3. n refers to biological replicates of each strain). Asterisks indicate significant differences between means evaluated by one-way ANOVA followed by Tukey’s multiple comparisons test (*p < 0.05; **p < 0.001). Source data are provided as a Source Data file
